Compound: Formylanthranilate
KEGG compound C05653
Also called: N-Formylanthranilate; 2-(Formylamino)-benzoic acid

## Properties
* Formula: C8H7NO3
* Exact mass: 165.0426
* Mol weight: 165.15

## Reactions
* Formylanthranilate + H2O <=> Formate + Anthranilate (R00988, EC 3.5.1.9)
* L-Formylkynurenine + H2O <=> Formylanthranilate + L-Alanine (R03936, EC 3.7.1.3)
* Quinoline-3,4-diol + Oxygen <=> Formylanthranilate + CO (R04915, EC 1.13.11.47)
* 3-Hydroxy-1H-quinolin-4-one + Oxygen <=> Formylanthranilate + CO (R05719, EC 1.13.11.47)

## Pathways
* Tryptophan metabolism (map00380)
* Metabolic pathways (map01100)

## Cross-references
* CAS: 3342-77-6
* PubChem: 7964
* ChEBI: 36575
* J-GLOBAL: J576.445I
